Reaction: C-terminal-gamma-L-glutamyl-L-2-aminoadipate group + ATP = C-terminal-gamma-L-glutamyl-L-2-aminoadipate 6-phosphate group + ADP
Not balanced or not checked.
Compounds:
- C-terminal-gamma-L-glutamyl-L-2-aminoadipate group (MNXM12152; chebi:78503), C11H14N2O7*, charge -3, SMILES [*]N[C@@H](CCC(=O)N[C@@H](CCCC(=O)[O-])C(=O)[O-])C(=O)[O-]
- ATP (MNXM3; chebi:30616), C10H12N5O13P3, charge -4, SMILES NC1=NC=NC2=C1N=CN2[C@@H]1O[C@H](COP(=O)([O-])OP(=O)([O-])OP(=O)([O-])[O-])[C@@H](O)[C@H]1O
- C-terminal-gamma-L-glutamyl-L-2-aminoadipate 6-phosphate group (MNXM12154; chebi:78499), C11H14N2O10P*, charge -4, SMILES [*]N[C@@H](CCC(=O)N[C@@H](CCCC(=O)OP(=O)([O-])[O-])C(=O)[O-])C(=O)[O-]
- ADP (MNXM40333; chebi:456216), C10H12N5O10P2, charge -3, SMILES NC1=NC=NC2=C1N=CN2[C@@H]1O[C@H](COP(=O)([O-])OP(=O)([O-])[O-])[C@@H](O)[C@H]1O

The same reaction in each source database:
- KEGG: LysW-gamma-L-alpha-aminoadipate + ATP <=> LysW-gamma-L-alpha-aminoadipyl 6-phosphate + ADP
- MetaCyc: an [amino-group carrier protein]-C-terminal-[N-(1,4-dicarboxybutyl)-L-glutamine] + ATP => an [amino-group carrier protein]-C-terminal-{N-[1-carboxy-5-oxo-5-(phosphooxy)pentyl]-L-glutamine} + ADP
- ModelSEED: ATP + LysW-gamma-L-alpha-aminoadipate = ADP + LysW-gamma-L-alpha-aminoadipyl 6-phosphate

Names: ATP:LysW-gamma-L-alpha-aminoadipate 6-phosphotransferase; R09776; [amino-group carrier protein]-L-2-aminoadipate 6-kinase
EC numbers: 2.7.2.-; 2.7.2.17 ([amino-group carrier protein]-L-2-aminoadipate 6-kinase); 2.7.2.a
Source identifiers: KEGG R09776, MetaCyc RXN-5182, ModelSEED rxn16618
MetaNetX MNXR113180
